MNXR201361: reaction in the MetaNetX namespace

Reaction: reduced [NADPH--hemoprotein reductase] + (22R,23R)-22,23-dihydroxycampesterol + O2 = oxidized [NADPH--hemoprotein reductase] + (22R,23R)-22,23-dihydroxycampest-4-en-3-one + 2 H2O
Not balanced or not checked.
Compounds:
- reduced [NADPH--hemoprotein reductase] (MNXM1090405; rheaG:11964)
- (22R,23R)-22,23-dihydroxycampesterol (MNXM1371988; chebi:80401), C28H48O3, charge 0, SMILES CC(C)[C@H](C)[C@@H](O)[C@H](O)[C@@H](C)[C@H]1CC[C@H]2[C@@H]3CC=C4C[C@@H](O)CC[C@]4(C)[C@H]3CC[C@]12C
- O2 (MNXM735438; chebi:15379), O2, charge 0, SMILES O=O
- oxidized [NADPH--hemoprotein reductase] (MNXM1090406; rheaG:11965)
- (22R,23R)-22,23-dihydroxycampest-4-en-3-one (MNXM1371908; chebi:80402), C28H46O3, charge 0, SMILES CC(C)[C@H](C)[C@@H](O)[C@H](O)[C@@H](C)[C@H]1CC[C@H]2[C@@H]3CCC4=CC(=O)CC[C@]4(C)[C@H]3CC[C@]12C
- H2O (WATER; mnx:WATER), H2O, charge 0, SMILES [H]O[H]

The same reaction in each source database:
- Rhea 69979: (22R,23R)-22,23-dihydroxycampesterol + reduced [NADPH--hemoprotein reductase] + O2 = (22R,23R)-22,23-dihydroxycampest-4-en-3-one + oxidized [NADPH--hemoprotein reductase] + 2 H2O + H(+)
